Organisms with evidence: Arabidopsis thaliana
Source: PlantCyc 17.0

Steps:
1. L-lysine + 2-oxoglutarate + NADPH + H+ => H2O + NADP+ + L-saccharopine (EC 1.5.1.8)
   enzyme: lysine-ketoglutarate reductase [Arabidopsis thaliana], encoded by AT4G33150
2. L-saccharopine + H2O + NAD+ => L-glutamate + (S)-2-amino-6-oxohexanoate + NADH + H+ (EC 1.5.1.9)
   enzyme: saccharopine dehydrogenase [Arabidopsis thaliana], encoded by AT4G33150
3. H2O + (S)-2-amino-6-oxohexanoate + NAD+ => 2 H+ + L-2-aminoadipate + NADH (EC 1.2.1.31)
   no enzyme is linked to this step in the database
4. L-2-aminoadipate + 2-oxoglutarate <=> L-glutamate + 2-oxoadipate (EC 2.6.1.39)
   enzyme: Acetylornithine aminotransferase, chloroplastic/mitochondrial, encoded by AT1G80600
   enzyme: LL-diaminopimelate aminotransferase, chloroplastic [Arabidopsis thaliana], encoded by AT4G33680
5. 2-oxoadipate + NAD+ + coenzyme A => CO2 + NADH + glutaryl-CoA (EC 1.2.1.105)
   no enzyme is linked to this step in the database
6. glutaryl-CoA + phosphate + ADP => coenzyme A + glutarate + ATP (EC 6.2.1)
   no enzyme is linked to this step in the database
7. glutarate + an oxidized electron carrier => (E)-glutaconate + a reduced two electron carrier (EC 1.3)
   no enzyme is linked to this step in the database
8. (E)-glutaconate + H2O => (R)-2-hydroxyglutarate (EC 4.2.1)
   no enzyme is linked to this step in the database
9. (R)-2-hydroxyglutarate + an oxidized electron carrier => 2-oxoglutarate + a reduced two electron carrier (EC 1.1.99.39)
   enzyme: D-2-hydroxyglutarate dehydrogenase [Arabidopsis thaliana], encoded by AT4G36400; located in mitochondrion; evidence: PMID 19586914

Genes (4): AT4G33150, AT1G80600, AT4G33680, AT4G36400

Pathway name: lysine degradation III

Identifier: PWYQT-1
Pathway class: L-lysine Degradation
References: PMID 19586914, 23718121, 20501910, 21296880, 24561575

Summary:
This pathway shares beginning steps with lysine degradation II up to the molecule glutaryl-CoA. In lysine degradation II crotonyl-CoA is subsequently generated from (E)-glutaconyl-CoA by enzyme EC 4.1.1.70. However, no such enzyme is known from plants. Recent studies in Arabidopsis instead showed that degradation of lysine leads to the generation of D-2-hydroxyglutarate [PMID 23718121, 20501910, 24561575], which was subsequently converted to 2-oxoglutarate (shown in this pathway) by a known enzyme D-2-hydroxyglutarate dehydrogenase [PMID 19586914, 21296880]. The pathway starts in the cytosol and requires an unknown mitochondrial membrane transporter. The Arabidopsis mitochondrial D-2-hydroxyglutarate dehydrogenase is stereospecific. It is a homodimer, contains one FAD per monomer [PMID 19586914]. An electron acceptor is needed for the enzyme activity. The purified enzyme had no activity with NAD(P) or cytochrome c [PMID 19586914]. The in-vivo electron acceptor is the ETF-ETFQO complex located at the mitochondrial inner membrane which then pass the electron onto the respiratory chain. The product 2-oxoglutarate enters the TCA cycle.
